Biosynthesis of DPA-derived SPMs

Organism: Homo sapiens
Source: Reactome R-HSA-9018683; GO: long-chain fatty acid biosynthetic process (GO:0042759)

Part of: Biosynthesis of specialized proresolving mediators (SPMs)
Contains the pathways:
- Biosynthesis of DPAn-6 SPMs
- Biosynthesis of DPAn-3 SPMs

Docosapentaenoic acid (DPA), a C22:5 long-chain ω3 or ω6 polyunsaturated fatty acid (PUFA), is found in algal and fish oils, created via linoleic acid metabolism and is a metabolite in DHA metabolism. It can be acted upon by lipoxygenases to produce mono-, di- and tri-hydroxy derivatives in neutrophils and macrophages. These DPA derivatives are another branch of the specialised proresolving mediators (SPMs) produced from long-chain fatty acids which have anti-inflammatory properties, even though mechanisms of their anti-inflammatory action have not been fully elucidated (Bannenberg & Serhan 2010, Dangi et al. 2010, Vik et al. 2017, Hansen et al. 2017).
The biosynthesis of SPMs derived from the two isomers of DPA, DPAn-6 (cis-4,7,10,13,16-docosapentaenoic acid) and DPAn-3 (cis-7,10,13,16,19-docosapentaenoic acid), is described here. The only difference between the two isomers is the position of the first double bond; ω-3 for DPAn-3 and ω-6 for DPAn-6. The products of these isomers were characterised by analogy in structure and action to docosahexaenoic acid (DHA)-derived and eicosapentaenoic acid (EPA)-derived resolvins, protectins and maresins (Serhan et al. 2002, Bannenberg & Serhan 2010, Serhan et al. 2015).
Evidence (PubMed): 25139562, 19679107, 20708099, 12391014, 28602942, 28408222

Members (sub-pathways included) (4): ALOX12, ALOX15, ALOX5, PTGS2